Organism: Escherichia coli K-12 MG1655
General function: protein insertion into membrane
Specific function: Part of the outer membrane protein assembly complex, which is involved in assembly and insertion of beta-barrel proteins into the outer membrane. Constitutes, with BamA, the core component of the assembly machinery. Probably involved in transient protein interactions.

## Gene Ontology
Function: Bam protein complex; Gram-negative-bacterium-type cell outer membrane assembly; protein insertion into membrane

Protein: Outer membrane protein assembly factor BamD (bamD, b2595, UniProt P0AC02)